MNXR161931: Phospholipid: diacylglycerol acyltransferase (16:0/20:5(5Z,8Z,11Z,14Z,17Z)/20:5(5Z,8Z,11Z,14Z,17Z))

Reaction: 1,2-Diacyl-sn-glycerol(16:0/20:5(5Z,8Z,11Z,14Z,17Z)) + Phosphatidylethanolamine(14:0/20:5(5Z,8Z,11Z,14Z,17Z)) = Triacylglycerol (16:0/20:5(5Z,8Z,11Z,14Z,17Z)/20:5(5Z,8Z,11Z,14Z,17Z)) + 1-tetradecanoyl-sn-glycero-3-phosphoethanolamine
Not balanced or not checked.
Compounds:
- 1,2-Diacyl-sn-glycerol(16:0/20:5(5Z,8Z,11Z,14Z,17Z)) (MNXM1091517; biggM:12dgr160205n3)
- Phosphatidylethanolamine(14:0/20:5(5Z,8Z,11Z,14Z,17Z)) (MNXM1093843; biggM:pe140205n3)
- Triacylglycerol (16:0/20:5(5Z,8Z,11Z,14Z,17Z)/20:5(5Z,8Z,11Z,14Z,17Z)) (MNXM1094184; biggM:tag160205n3205n3)
- 1-tetradecanoyl-sn-glycero-3-phosphoethanolamine (MNXM1369092; chebi:84299), C19H40NO7P, charge 0, SMILES CCCCCCCCCCCCCC(=O)OC[C@@H](O)COP(=O)([O-])OCC[NH3+]

The same reaction in each source database:
- BiGG PLDAGAT_PALM_EPA_EPA_PE_9_c (Phospholipid: diacylglycerol acyltransferase (16:0/20:5(5Z,8Z,11Z,14Z,17Z)/20:5(5Z,8Z,11Z,14Z,17Z))): 1-Acyl-sn-glycero-3-phosphoethanolamine (n-C14:0) + Triacylglycerol (16:0/20:5(5Z,8Z,11Z,14Z,17Z)/20:5(5Z,8Z,11Z,14Z,17Z)) = 1,2-Diacyl-sn-glycerol(16:0/20:5(5Z,8Z,11Z,14Z,17Z)) + Phosphatidylethanolamine(14:0/20:5(5Z,8Z,11Z,14Z,17Z))
